A KEGG ortholog group

Reactions catalysed:
- 7-Dehydrocholesterol <=> 14alpha-Hydroxy-5beta-cholest-7-ene-3,6-dione (R08132)

Pathways:
- Insect hormone biosynthesis (map00981)
- Metabolic pathways (map01100)

Functional classification:
- KEGG Orthology (KO) > Brite Hierarchies > Protein families: metabolism > Cytochrome P450
- Cytochrome P450 > Cytochrome P450, animal type > CYP307 family

The ortholog described above: cytochrome P450 family 307 subfamily A
KEGG ortholog K14939
Symbol: SPO, SPOK, CYP307A

Genes in model organisms:
- Drosophila melanogaster (fruit fly): spo, spok

References:
- Namiki T et al. Cytochrome P450 CYP307A1/Spook: a regulator for ecdysone synthesis in insects. Biochem Biophys Res Commun 337:367-74 (2005) PMID:16188237 [CYP307A1]
- Rewitz KF et al. Molecular evolution of the insect Halloween family of cytochrome P450s: phylogeny, gene organization and functional conservation. Insect Biochem Mol Biol 37:741-53 (2007) doi:10.1016/j.ibmb.2007.02.012
